Organism: Mus musculus
Assembly: Homodimer

Components:
Mat1a (S-adenosylmethionine synthase isoform type-1, UniProt Q91X83), 2 copies

EC: 2.5.1.6
Evidence: biological system reconstruction evidence based on orthology evidence used in manual assertion (ECO:0005544)
References: PMID 12163144

Complex: Methionine adenosyltransferase complex variant 3
Complex Portal accession: CPX-3183
Also called: MAT III complex; metk1 complex; AdoMet synthetase 3 complex; Methionine adenosyltransferase I/III; MAT-I/III

Liver specific enzyme complex which catalyses the formation of S-adenosylmethionine from L-methionine and ATP. Requires divalent cations for catalysis, and monovalent cations for activation. Plays an essential role in the preservation of the quiescent and differentiated status of the hepatocyte. MAT I is present in lower amounts than MAT III and is probably predominantly responsible for S-adenosylmethionine biosynthesis under normal conditions. At high methionine concentrations, MAT III, the predominant liver form, switches to a higher specific activity conformation (hysteretic behaviour) and rapidly eliminates methionine excess (By similarity).

Gene Ontology: methionine adenosyltransferase activity (GO:0004478); ATP binding (GO:0005524); S-adenosylmethionine biosynthetic process (GO:0006556); methionine adenosyltransferase complex (GO:0048269)